GABRD (Homo sapiens): relations recorded in Comparative Toxicogenomics Database
This database curates links between chemicals and genes. Its gene-to-gene pairs are inferred by rule, often only because both genes are linked to the same chemical, so the cited papers may not show a direct effect.

GABRD has its state changed by ABAT [PMID 18762200, 29038840]; AKR1C3 [PMID 25463305, 29038840]; ESR1 [PMID 18762200, 19211896, 29038840]; GAD1 [PMID 9634146, 11875278, 12376704, 15368530, 15571623, 18762200 and 1 more]; SLC6A1 [PMID 15981712, 18762200, 21748804, 28621878, 29038840]; SLC6A11 [PMID 18762200, 21748804, 29038840]; SLC6A13 [PMID 18762200, 21748804, 29038840]; SRD5A1 [PMID 12957225, 25463305, 29038840].
GABRD is affected by 2,3,7,8-tetrachlorodibenzodioxine [PMID 21296121]; 3alpha-hydroxy-5beta-pregnan-20-one [PMID 29038840]; N-methyl-4-phenylpyridinium [PMID 24810058]; S-(1,2-dichlorovinyl)-L-cysteine [PMID 35811015]; acrylamide [PMID 32763439]; all-trans-retinoic acid [PMID 33167477]; arsenite(3-) [PMID 23974009]; benzamide [PMID 18762200]; benzo[a]pyrene [PMID 27901495]; benzo[e]pyrene [PMID 30157460]; butanal [PMID 26079696]; cadmium atom [PMID 24376830]; cisplatin [PMID 27392435]; entinostat [PMID 27188386]; fipronil [PMID 29038840]; gamma-aminobutyric acid [PMID 18762200, 29038840]; lipopolysaccharide [PMID 35811015]; methapyrilene [PMID 30157460]; methotrexate [PMID 24449571]; valproic acid [PMID 28001369, 29154799].
GABRD is in a complex with GABRA4 [PMID 14681455, 18790874, 35355020]; GABRA6 [PMID 14681455, 18790874, 19765192, 28528665]; GABRB3 [PMID 14681455, 18790874, 19765192, 35355020].